ADAMTS-like protein 4
KEGG ortholog K23369
Symbol: ADAMTSL4

Diseases
- Ectopia lentis (H00662)

Functional classification
- KEGG Orthology (KO) > Brite Hierarchies > Protein families: signaling and cellular processes > Domain-containing proteins not elsewhere classified
- Domain-containing proteins not elsewhere classified > Thrombospondin domain-containing proteins > ADAMTS-like proteins

Genes in model organisms
- Homo sapiens (human): ADAMTSL4
- Mus musculus (house mouse): Adamtsl4
- Rattus norvegicus (rat): Adamtsl4
- Danio rerio (zebrafish): adamtsl4

References
- Buchner DA and Meisler MH. TSRC1, a widely expressed gene containing seven thrombospondin type I repeats. Gene 307:23-30 (2003) doi:10.1016/S0378-1119(03)00423-2
- Liu J et al. Cathepsin B and its interacting proteins, bikunin and TSRC1, correlate with TNF-induced apoptosis of ovarian cancer cells OV-90. FEBS Lett 580:245-50 (2006) doi:10.1016/j.febslet.2005.12.005
